EC 4.4.1.28, L-cysteine desulfidase (SABIO-RK enzyme)
Other names: L-cysteine sulfide-lyase (deaminating; pyruvate-forming); L-cysteine desulfhydrase
Class: Lyases > Carbon-sulfur lyases > Carbon-sulfur lyases

Reactions measured:
- H2O + L-Cysteine <-> Pyruvate + NH3 + Hydrogen sulfide